Relations of Homo sapiens TXNRD2 in Recon X, through Pathway Commons
These relations were computed from reaction records, so a cited paper may support only one of the underlying steps.

TXNRD2 controls consumption of thioredoxin disulfide [PMID 5553404, 5671058, 10215850, 11259642, 12705894].
TXNRD2 controls production of thioredoxin dithiol [PMID 5553404, 5671058, 10215850, 11259642, 12705894].